COX5B (Homo sapiens): relations recorded in Recon X
These relations were computed from reaction records, so a cited paper may support only one of the underlying steps.

COX5B catalyses a step that follows the step catalysed by ALDH1B1 [PMID 10453733, 10869362, 11047755, 12241082]; ALDH2 [PMID 10453733, 10869362, 11047755, 12241082]; ALDH3A2 [PMID 10453733, 10869362, 11047755, 12241082]; ALDH7A1 [PMID 10453733, 10869362, 11047755, 12241082]; ALDH9A1 [PMID 10453733, 10869362, 11047755, 12241082]; CYB5D1 [PMID 10869362, 12241082, 18831974]; SUOX [PMID 10869362, 12241082, 14729666]; VNN1 [PMID 10453733, 10869362, 11047755, 12241082]; VNN2 [PMID 10453733, 10869362, 11047755, 12241082]; VNN3P [PMID 10453733, 10869362, 11047755, 12241082].
COX5B catalyses a step that precedes the step catalysed by ALDH1B1 [PMID 10453733, 10869362, 11047755, 12241082]; ALDH2 [PMID 10453733, 10869362, 11047755, 12241082]; ALDH3A2 [PMID 10453733, 10869362, 11047755, 12241082]; ALDH7A1 [PMID 10453733, 10869362, 11047755, 12241082]; ALDH9A1 [PMID 10453733, 10869362, 11047755, 12241082]; CYB5D1 [PMID 10869362, 12241082, 18831974]; SOD2 [PMID 9376114, 10869362, 12241082, 12649272]; SUOX [PMID 10869362, 12241082, 14729666]; VNN1 [PMID 10453733, 10869362, 11047755, 12241082]; VNN2 [PMID 10453733, 10869362, 11047755, 12241082]; VNN3P [PMID 10453733, 10869362, 11047755, 12241082].
COX5B controls consumption of ferrocytochrome c [PMID 10869362, 12241082].
COX5B controls production of ferricytochrome c [PMID 10869362, 12241082]; superoxide [PMID 10869362, 12241082].
COX5B is in a complex with COX4I1 [PMID 14681455, 30030361, 30030519]; COX4I2; COX5A [PMID 14681455, 30030361, 30030519]; COX6A1 [PMID 14681455, 30030361, 30030519]; COX6A2; COX6B1 [PMID 14681455, 30030361, 30030519]; COX6B2; COX6C [PMID 14681455, 30030361, 30030519]; COX7A1; COX7A2 [PMID 14681455, 30030361, 30030519]; COX7A2L; COX7B [PMID 14681455, 30030361, 30030519]; COX7B2; COX7C [PMID 14681455, 30030361, 30030519]; COX8A [PMID 14681455, 30030361, 30030519]; COX8C.